Reaction: D-maltose + phosphate = beta-D-glucose 1-phosphate + beta-D-glucose
Mass and charge balanced.

The same reaction in each source database:
- ModelSEED: Phosphate + Maltose = beta-D-Glucose + beta-D-Glucose 1-phosphate

Names: maltose:phosphate 1-beta-D-glucosyltransferase; MALTOSE-PHOSPHORYLASE-RXN.c; maltose phosphorylase
EC numbers: 2.4.1.8 (maltose phosphorylase)
Source identifiers: ModelSEED rxn20166
MetaNetX MNXR175557
